Organism: Homo sapiens

Regulation collected from pathway and interaction resources:
AR (Androgen receptor) regulates transcription of [this gene product] [HTRIdb; PMID 20610535]
RUNX1 (Runt-related transcription factor 1) regulates transcription of [this gene product] [PAZAR, ReMap, DoRothEA confidence B; PMID 20019798]

Intercellular roles and location: intracellular

Target: JCAD
Identifier: Q9P266
Protein name: Junctional cadherin 5-associated protein